Organism: Prochlorococcus marinus (strain MIT 9313)

Sub-pathway: (S)-dihydroorotate from bicarbonate
Step 2 of 3: Aspartate carbamoyltransferase catalytic subunit, gene pyrB (PMT_1807), UniProt Q7V4X7, EC 2.1.3.2
  carbamoyl phosphate + L-aspartate = N-carbamoyl-L-aspartate + phosphate + H(+) [RHEA:20013]
  Evidence for the pathway: by sequence model

Sub-pathway: orotate from (S)-dihydroorotate (quinone route)
Step 1 of 1: Dihydroorotate dehydrogenase (quinone), gene pyrD (PMT_2094), UniProt Q7V473, EC 1.3.5.2
  (S)-dihydroorotate + a quinone = orotate + a quinol [RHEA:30187]
  Cofactors: FMN
  Location: Cell membrane; Peripheral membrane protein
  Function: Catalyzes the conversion of dihydroorotate to orotate with quinone as electron acceptor.
  Evidence for the pathway: by sequence model

Sub-pathway: UMP from orotate
Step 1 of 2: Orotate phosphoribosyltransferase, gene pyrE (PMT_1868), UniProt Q7V4S7, EC 2.4.2.10
  orotidine 5'-phosphate + diphosphate = orotate + 5-phospho-alpha-D-ribose 1-diphosphate [RHEA:10380]
  Cofactors: Mg(2+)
  Function: Catalyzes the transfer of a ribosyl phosphate group from 5-phosphoribose 1-diphosphate to orotate, leading to the formation of orotidine monophosphate (OMP).
  Evidence for the pathway: by sequence model
Step 2 of 2: Orotidine 5'-phosphate decarboxylase, gene pyrF (PMT_1402), UniProt Q7V5Y2, EC 4.1.1.23
  orotidine 5'-phosphate + H(+) = UMP + CO2 [RHEA:11596]
  Evidence for the pathway: by sequence model

Pathway: UMP biosynthesis via de novo pathway (pyrimidine metabolism) in Prochlorococcus marinus (strain MIT 9313).
